Organism: Pseudomonas aeruginosa PAO1
Location: Cytoplasmic
General function: Involved in glutaminase activity
Specific function: L-glutamine + H(2)O = L-glutamate + NH(3)

Metabolites
Ammonia; Ammonium; D-Glutamic acid; D-Glutamine; L-Glutamate; L-Glutamine; Water

Gene Ontology
Function: catalytic activity; glutaminase activity; hydrolase activity; hydrolase activity, acting on carbon-nitrogen (but not peptide) bonds; hydrolase activity, acting on carbon-nitrogen (but not peptide) bonds, in linear amides
Process: cellular amino acid and derivative metabolic process; cellular amino acid metabolic process; cellular metabolic process; glutamine family amino acid metabolic process; glutamine metabolic process; metabolic process

Protein: Glutaminase 2 (glsA2, PA1638)